Automatic matches of the figure's words to Homo sapiens gene names (unchecked): AGL, HGF, IL6, SOS1, MAPK1, MAPK3, MAPK11, MAPK12, MAPK13, MAPK14, MAPK8, MAPK9, MAPK10, TNFSF11, BTF3P11, TNFRSF11B

Caption: Roles of Periodontopathogen-Derived BEVs in Periodontal Tissue Destruction. (A) BEVs cause periodontal tissue destruction by impairing bioactivity of periodontal tissue cells such as gingival epithelial cells, human gingival fibroblasts (HGFs) and human umbilical vein endothelial cells (HUVECs). BEVs can also disrupt and enter the epithelial layer to play toxic roles. (B) BEVs induce bone destruction by releasing virulence factors and influencing the function of bone marrow stromal cells (BMSCs) and osteoclasts, to promote osteoclastogenesis and inhibit osteogenesis. BEVs can also be endocytosed by human periodontal ligament stem cells (hPDLSCs) and activate the NLRP3 inflammasome via the NF-κB (p65) signaling pathway. influencing osteogenic differentiation and mineralization
Paper: Pathogenic mechanisms and potential applications of extracellular vesicles from periodontal pathogens in periodontitis. Ruiqing Zhang, et al. Front Immunol. 2024;15(NA). PMC11695242, F4
Pathway figure: Periodontopathogen-Derived BEVs in Periodontal Tissue Destruction
